Deucravacitinib for the Treatment of Psoriatic Disease
Deucravacitinib for the Treatment of Psoriatic Disease. Ana Maria Lé, et al. Am J Clin Dermatol. 2022 Aug 12 ;23(6):813-822. PMC9372960, F1

Schematic representation of Janus Kinase Signal Transducer and Activator of Transcription (JAK/STAT) pathway and respective activating cytokines. Circulating cytokines couple to their receptors in the cell membrane. That connection triggers a conformational change of the receptor, which recruits a combination of autophosphorylated JAKs. Different receptors associate with different JAKs, each of them associated with specific biologic functions. JAKs create conditions to phosphorylate STAT proteins, causing their dimerization, which enables them to move into the cell nucleus and modulate gene expression. EPO erythropoietin, G-CSF granulocyte colony-stimulating factor, GH growth hormone, GM-CSF granulocyte–macrophage colony-stimulating factor, IL interleukin, IFN interferon, TPO thrombopoietin, TYK tyrosine kinase

Text mining of the figure suggests these Homo sapiens genes: IL19, JAK1, JAK2, EPO, TPO, JAK3, TYK2
Text mining of the figure suggests these Mus musculus genes: Il19, Il20, Jak1, Jak2, Epo, Tpo, Jak3, Ifna, Tyk2
